L-arginine biosynthesis in Mannheimia succiniciproducens (strain KCTC 0769BP / MBEL55E)

Class: Amino-acid biosynthesis

Regulator: Arginine repressor, gene argR (MS1267), UniProt Q65T36
  Location: Cytoplasm
  Function: Regulates arginine biosynthesis genes.

Sub-pathway: L-arginine from L-ornithine and carbamoyl phosphate
Step 1 of 3: Ornithine carbamoyltransferase, gene argF (MS1073), UniProt Q65TN0, EC 2.1.3.3
  carbamoyl phosphate + L-ornithine = L-citrulline + phosphate + H(+) [RHEA:19513]
  Location: Cytoplasm
  Function: Reversibly catalyzes the transfer of the carbamoyl group from carbamoyl phosphate (CP) to the N(epsilon) atom of ornithine (ORN) to produce L-citrulline.
  Evidence for the pathway: by sequence model
Step 2 of 3: Argininosuccinate synthase, gene argG (MS1479), UniProt Q65SH4, EC 6.3.4.5
  L-citrulline + L-aspartate + ATP = 2-(N(omega)-L-arginino)succinate + AMP + diphosphate + H(+) [RHEA:10932]
  Location: Cytoplasm
  Evidence for the pathway: by sequence model
Step 3 of 3: Argininosuccinate lyase, gene argH (MS0237), UniProt Q65W16, EC 4.3.2.1
  2-(N(omega)-L-arginino)succinate = fumarate + L-arginine [RHEA:24020]
  Location: Cytoplasm
  Evidence for the pathway: by sequence model

Sub-pathway: N(2)-acetyl-L-ornithine from L-glutamate
Step 1 of 4: Amino-acid acetyltransferase, gene argA (MS0754), UniProt Q65UJ9, EC 2.3.1.1
  L-glutamate + acetyl-CoA = N-acetyl-L-glutamate + CoA + H(+) [RHEA:24292]
  Location: Cytoplasm
  Evidence for the pathway: by sequence model
Step 2 of 4: Acetylglutamate kinase, gene argB (MS0236), UniProt Q65W17, EC 2.7.2.8
  N-acetyl-L-glutamate + ATP = N-acetyl-L-glutamyl 5-phosphate + ADP [RHEA:14629]
  Location: Cytoplasm
  Evidence for the pathway: by sequence model
